Pathway figure: Cell biology functions and pathways of the genes involved in melanoma susceptibility
Paper: Update in genetic susceptibility in melanoma. Miriam Potrony, et al. Ann Transl Med. 2015 Sep;3(15):210. PMC4583600, F2
Candidate Homo sapiens genes, from OCR of the figure and alias matching: CCND1, MDM2, CDK4, TERF1, TERF2, TINF2, TERF2IP, BARD1, BRCA1, FOXK1, YY1, FOXK2, ASXL1, ASXL2, HAT1, OGT, ACD, POT1, TERT

Caption: Cell biology functions and pathways of the genes involved in melanoma susceptibility. In red all proteins encoded by known high risk melanoma susceptibility genes. (A) CDKN2A encodes two different proteins p16INK4a and p14ARF. p16INK4a is an inhibitor of the cyclinD1/CDK4 complex and induces the arrest of the cell cycle. When p16INK4a can perform its function correctly, if a cell is damaged it can induce senescence. However when CDKN2A is mutated, the cyclinD1/CDK4 complex is not inhibited and phosphorylated pRb, releasing E2F transcription factor that can induce a cell cycle progression. If a cell is damaged the release of E2F can favor an aberrant proliferation that can lead to tumor development. In the same way, when CDK4 is mutated, p16INK4a cannot interact with it and cannot inhibit the release of E2F. p14ARF in front of a damaged cell induces apoptosis through the p53 pathway. If p14ARF is mutated, MDM2 can promote p53 ubiquitination and p53 is degraded in the proteasome. Thus when a cell is damaged, the lack of activation of p53 can allow that cell to avoid apoptosis (). (B) BAP1 is involved mainly in epigenetic and gene transcription regulation interacting with multiple partners (). When BAP1 is mutated it cannot properly do its activity and this can lead to a dysregulation of gene transcription that can alter the proliferation controls. BAP1 has a tumor suppressor role, thus when a cell is damaged, mutant BAP1 cells can start proliferating in an aberrant way that can lead to the development of a tumor. (C) Telomeres form a protective structure at the ends of the chromosome (T-loop) that is covered by the shelterin complex (TERF2IP, TERF1, TERF2, TINF2, ACD and POT1). This complex also mediates the interaction between telomeres and the telomerase (TERT). Shelterin binds to the telomere through TERF1 and TERF2. POT1 binding to the single-stranded DNA overhang prevents access of telomerase to telomeres. When POT1 is unbound, the telomerase is able to extend telomeres. Furthermore when the telomeres are unprotected by the shelterin complex senescence and apoptosis can be induced. Mutations in genes lead to telomere dysregulation and can be involved in the development of a tumor when the cells are damaged (-,-). CDKN2A, cyclin-dependent kinase inhibitor 2A; CDK4, cyclin-dependent kinase 4; BAP1, Breast cancer 1 (BRCA1) associated protein 1; POT1, protection of telomeres 1.
